GOT2 (glutamic-oxaloacetic transaminase 2)
Homo sapiens, PhosphoSitePlus regulatory sites

Protein type: Amino Acid Metabolism - alanine, aspartate and glutamate; Amino Acid Metabolism - arginine and proline; Amino Acid Metabolism - cysteine and methionine; Amino Acid Metabolism - phenylalanine; Amino Acid Metabolism - phenylalanine, tyrosine and tryptophan biosynthesis; Amino Acid Metabolism - tyrosine; EC 2.6.1.1; EC 2.6.1.7; Mitochondrial; Transferase
UniProt: P00505

Modified sites with a known effect (3):
- K159 acetylation: SRDVFLPkPTWGNHT | domain Aminotran_1_2 | function: molecular association, regulation; phosphorylation | process: carcinogenesis, induced; cell growth, induced; apoptosis, inhibited | protein binding: MDH2 (induced) | note: induces H3 phosphorylation | PMID 25755250
- K185 acetylation: GYRYYDPkTCGFDFT | domain Aminotran_1_2 | function: molecular association, regulation; phosphorylation | process: carcinogenesis, induced; cell growth, induced; apoptosis, inhibited | protein binding: MDH2 (induced) | note: induces H3 phosphorylation | PMID 25755250
- K404 acetylation: EFSIYMTkDGRISVA | domain Aminotran_1_2 | function: molecular association, regulation; phosphorylation | process: carcinogenesis, induced; cell growth, induced; apoptosis, inhibited | protein binding: MDH2 (induced) | note: induces H3 phosphorylation | PMID 25755250
